Relations of Homo sapiens CCDC32 in Comparative Toxicogenomics Database, through Pathway Commons
This database curates links between chemicals and genes. Its gene-to-gene pairs are inferred by rule, often only because both genes are linked to the same chemical, so the cited papers may not show a direct effect.

CCDC32 is affected by 2-methylcholine [PMID 21179406]; CGP 52608 [PMID 28238834]; Copper [PMID 20971185]; Vincristine [PMID 23649840]; aristolochic acid A [PMID 33212167]; bortezomib [PMID 20977926]; cadmium atom [PMID 24376830, 35301059]; cyclosporin A [PMID 20106945, 25562108]; dicrotophos [PMID 28302478]; methyl methanesulfonate [PMID 23649840, 26011545]; potassium chromate [PMID 22714537]; urethane [PMID 28818685]; valproic acid [PMID 19136453, 20546886, 23179753, 28001369].
CCDC32 is in a complex with RORA.